Equation: acetoacetate + ATP + CoA = acetoacetyl-CoA + AMP + diphosphate
Left side:
- acetoacetate: CHEBI:13705; formula C4H5O3, charge -1; SMILES CC(=O)CC(=O)[O-]
- ATP [ATP(4−)]: CHEBI:30616; formula C10H12N5O13P3, charge -4; SMILES Nc1ncnc2c1ncn2[C@@H]1O[C@H](COP(=O)([O-])OP(=O)([O-])OP(=O)([O-])[O-])[C@@H](O)[C@H]1O
- CoA [coenzyme A(4−)]: CHEBI:57287; formula C21H32N7O16P3S, charge -4; SMILES CC(C)(COP(=O)([O-])OP(=O)([O-])OC[C@H]1O[C@@H](n2cnc3c(N)ncnc32)[C@H](O)[C@@H]1OP(=O)([O-])[O-])[C@@H](O)C(=O)NCCC(=O)NCCS
Right side:
- acetoacetyl-CoA [acetoacetyl-CoA(4−)]: CHEBI:57286; formula C25H36N7O18P3S, charge -4; SMILES CC(=O)CC(=O)SCCNC(=O)CCNC(=O)[C@H](O)C(C)(C)COP(=O)([O-])OP(=O)([O-])OC[C@H]1O[C@@H](n2cnc3c(N)ncnc32)[C@H](O)[C@@H]1OP(=O)([O-])[O-]
- AMP [adenosine 5'-monophosphate(2−)]: CHEBI:456215; formula C10H12N5O7P, charge -2; SMILES Nc1ncnc2c1ncn2[C@@H]1O[C@H](COP(=O)([O-])[O-])[C@@H](O)[C@H]1O
- diphosphate [diphosphate(3−)]: CHEBI:33019; formula HO7P2, charge -3; SMILES O=P([O-])([O-])OP(=O)([O-])O
Reaction SMILES (left to right): CC(=O)CC(=O)[O-].NC1=NC=NC2=C1N=CN2[C@@H]1O[C@H](COP(=O)([O-])OP(=O)([O-])OP(=O)([O-])[O-])[C@@H](O)[C@H]1O.CC(C)(COP(=O)([O-])OP(=O)([O-])OC[C@H]1O[C@@H](N2C=NC3=C2N=CN=C3N)[C@H](O)[C@@H]1OP(=O)([O-])[O-])[C@@H](O)C(=O)NCCC(=O)NCCS>>CC(=O)CC(=O)SCCNC(=O)CCNC(=O)[C@H](O)C(C)(C)COP(=O)([O-])OP(=O)([O-])OC[C@H]1O[C@@H](N2C=NC3=C2N=CN=C3N)[C@H](O)[C@@H]1OP(=O)([O-])[O-].NC1=NC=NC2=C1N=CN2[C@@H]1O[C@H](COP(=O)([O-])[O-])[C@@H](O)[C@H]1O.O=P([O-])([O-])OP(=O)([O-])O
Status: approved, chemically balanced.
Specific form of: a carboxylate + ATP + CoA = an acyl-CoA + AMP + diphosphate (RHEA:24336)

Enzymes curated in Swiss-Prot (9 proteins, 9 organisms):
- Rattus norvegicus (Rat): Aacs (Q9JMI1; physiological direction left-to-right; experimental; PMID:10682835, PMID:3082367)
- Caenorhabditis elegans: sur-5 (Q21166)
- Danio rerio (Zebrafish) (Brachydanio rerio): aacs (A3QK15; physiological direction left-to-right; by similarity)
- Gallus gallus (Chicken): AACS (Q5ZLG0; physiological direction left-to-right; by similarity)
- Homo sapiens (Human): AACS (Q86V21; physiological direction left-to-right; by similarity)
- Macaca fascicularis (Crab-eating macaque) (Cynomolgus monkey): AACS (Q9N0E1; physiological direction left-to-right; by similarity)
- Mus musculus (Mouse): Aacs (Q9D2R0; physiological direction left-to-right; by similarity)
- Rhizobium meliloti (strain 1021) (Ensifer meliloti) (Sinorhizobium meliloti): acsA2 (Q9Z3R3; curator inference; PMID:10735852)
- Xenopus tropicalis (Western clawed frog) (Silurana tropicalis): aacs (Q28BL6)

Literature: PMID:7140777, PMID:12623130, PMID:10735852, PMID:10682835

Enzyme classification: EC 6.2.1.16, acetoacetate--CoA ligase
Gene Ontology function: GO:0030729 acetoacetate-CoA ligase activity
Cross-references: MetaCyc ACETOACETATE--COA-LIGASE-RXN; Reactome R-HSA-5694494.2; KEGG R01357
Rhea entry RHEA:16117.
